Pathway figure: Biochemical pathway proposed to regulate sperm capacitation and hyperactivation
Paper: Contemporary evidence on the physiological role of reactive oxygen species in human sperm function. Stefan S. Du Plessis, et al. J Assist Reprod Genet. 2015 Apr;32(4):509-520. PMC4380893, F1

Caption: Biochemical pathway proposed to regulate sperm capacitation and hyperactivation. The process is initiated by an influx of Ca2+ and HCO3−, possibly caused by the inactivation of an ATP-dependent Ca2+regulatory channel (PMCA) and alkalization of the cytosol. Both Ca2+ and reactive oxygen species (ROS), specifically O2−, activate adenylate cyclase (AC), which produces cyclic adenosine monophosphate (cAMP). cAMP activates downstream protein kinase A (PKA). PKA triggers a membrane bound NADPH oxidase to stimulate greater ROS production. In addition, PKA triggers phosphorylation of serine (Ser) and tyrosine (Tyr) residues that, in addition to other inter-connected pathways, lead to the activation of protein tyrosine kinase (PTK). PTK phosphorylates Tyr residues of the fibrous sheath surrounding the axoneme, the cytoskeletal component of the flagellum. ROS, specifically hydrogen peroxide (H2O2), increases the amount of Tyr phosphorylation by promoting PTK activity and inhibiting phosphotyrosine phosphatase (PTPase) activity, which normally de-phosphorylates Tyr residues. The enhanced Tyr phosphorylation observed in capacitation is the last known step in the process, but intermediate steps or other (in)direct methods may be involved
